3-hydroxy-3-(3,4-dihydroxyphenyl)propanoyl-CoA = 3,4-dihydroxybenzaldehyde + acetyl-CoA
Rhea reaction RHEA:62428

Participants:
- 3-hydroxy-3-(3,4-dihydroxyphenyl)propanoyl-CoA [3-hydroxy-3-(3,4-dihydroxyphenyl)propanoyl-CoA(4−)]: CHEBI:145752; formula C30H40N7O20P3S, charge -4; SMILES CC(C)(COP(=O)([O-])OP(=O)([O-])OC[C@H]1O[C@@H](n2cnc3c(N)ncnc32)[C@H](O)[C@@H]1OP(=O)([O-])[O-])[C@@H](O)C(=O)NCCC(=O)NCCSC(=O)CC(O)c1ccc(O)c(O)c1
- 3,4-dihydroxybenzaldehyde: CHEBI:50205; formula C7H6O3, charge 0; SMILES O=Cc1ccc(O)c(O)c1
- acetyl-CoA [acetyl-CoA(4−)]: CHEBI:57288; formula C23H34N7O17P3S, charge -4; SMILES CC(=O)SCCNC(=O)CCNC(=O)[C@H](O)C(C)(C)COP(=O)([O-])OP(=O)([O-])OC[C@H]1O[C@@H](n2cnc3c(N)ncnc32)[C@H](O)[C@@H]1OP(=O)([O-])[O-]
Reaction SMILES (left to right): CC(C)(COP(=O)([O-])OP(=O)([O-])OC[C@H]1O[C@@H](N2C=NC3=C2N=CN=C3N)[C@H](O)[C@@H]1OP(=O)([O-])[O-])[C@@H](O)C(=O)NCCC(=O)NCCSC(=O)CC(O)C1=CC(O)=C(O)C=C1>>[H]C(=O)C1=CC(O)=C(O)C=C1.CC(=O)SCCNC(=O)CCNC(=O)[C@H](O)C(C)(C)COP(=O)([O-])OP(=O)([O-])OC[C@H]1O[C@@H](N2C=NC3=C2N=CN=C3N)[C@H](O)[C@@H]1OP(=O)([O-])[O-]
Status: approved, chemically balanced.
Cross-references: MetaCyc RXN-19744
Comment: RHEA:62428 part of RHEA:36307

Enzymes curated in Swiss-Prot (1 proteins, 1 organisms):
- Pseudomonas fluorescens: Hydroxycinnamoyl-CoA hydratase-lyase (O69762; experimental; PMID:10222033)

Literature: PMID:10222033, PMID:12534466, PMID:10543794, PMID:18479250, PMID:22328668, PMID:9461612, PMID:9579070
